A KEGG ortholog group

Pathways:
- RNA polymerase (map03020)
- Nucleotide excision repair (map03420)
- Huntington disease (map05016)

Diseases:
- Neurodevelopmental disorder with hypotonia and variable intellectual and behavioral abnormalities (H02571)

Functional classification:
- KEGG Orthology (KO) > Brite Hierarchies > Protein families: genetic information processing > Transcription machinery
- KEGG Orthology (KO) > Brite Hierarchies > Protein families: genetic information processing > DNA repair and recombination proteins
- Enzymes > 2. Transferases > 2.7  Transferring phosphorus-containing groups > 2.7.7  Nucleotidyltransferases > 2.7.7.6  DNA-directed RNA polymerase
- Transcription machinery > Eukaryotic type > RNA polymerase II system > RNA polymerase II > Core subunits
- DNA repair and recombination proteins > Eukaryotic type > SSBR (single strand breaks repair) > NER (nucleotide excision repair) > TCR (transcription coupled repair) factors > DNA-directed RNA polymerase II complex
- RNA polymerases [br01611.html] > RNA polymerases in prokaryotes and eukaryotes

The ortholog described above: DNA-directed RNA polymerase II subunit RPB1
KEGG ortholog K03006
Symbol: RPB1, POLR2A
EC: 2.7.7.6

Genes in model organisms:
- Homo sapiens (human): POLR2A
- Mus musculus (house mouse): Polr2a
- Drosophila melanogaster (fruit fly): Polr2A
- Caenorhabditis elegans (nematode): ama-1
- Saccharomyces cerevisiae (budding yeast): RPO21
- Arabidopsis thaliana (thale cress): NRPB1
- Rattus norvegicus (rat): Polr2a
- Danio rerio (zebrafish): polr2a
- Schizosaccharomyces pombe (fission yeast): rpb1
- Oryza sativa japonica (Japanese rice): 136351388, 4337831, 9267835

Cross-references:
- COG: COG0086
- GO: 0003899

References:
- Wintzerith M et al. Complete sequence of the human RNA polymerase II largest subunit. Nucleic Acids Res 20:910 (1992) PMID:1542581
- Kershnar E et al. Immunoaffinity purification and functional characterization of human transcription factor IIH and RNA polymerase II from clonal cell lines that conditionally express epitope-tagged subunits of the multiprotein complexes. J Biol Chem 273:34444-53 (1998) PMID:9852112
